# Meristem base, ears

Organism: Zea mays
Source: GreenCells
Tissue: ears

Published markers (1):
- Zm00001d022193:  -; https://doi.org/10.1016/j.devcel.2020.12.015
